A logical model


Species
- Hh: symbol Hh_ex; levels 0-1; fixed
- Patched: symbol Ptc; levels 0-1. In the embryo, the distribution of Hh is regulated by the receptor Patched (Ptc).  In the absence of Hh binding, Ptc suppresses the function of Smoothened (Smo) (Taipale et al., 2002).  ﻿Although Ptc represses gsb expression in row 4 cells, this regulatory interaction is absent in row 5 cells and both genes are expressed.  ﻿Although Ptc represses gsbexpression in row 4 cells, this regulatory interaction is absent in row 5 cells and both genes are expressed (Fig. 4). The ability of cells in row 5 to express gsb, in spite of the presence of Ptc, enables these cells to assume row 5 rather than ro
- Smo: levels 0-2
- Pka: levels 0-1
- Ci: symbol Ci_act; levels 0-2. Cubitus interruptus (Ci) is the downstream transcription factor of Hh signalling (Hosono et al., 2003).  Ci exists in an activatory and an inhbitory forms.  Th node Ci here represents the activatory form. Hh signalling prmotes promotes the development of VM and FB via Ci (Azpiazu et al., 1996 ; Reichmann et al.,1998).
- Ci: symbol Ci_rep; levels 0-1. Cubitus interruptus (Ci) is the downstream transcription factor of Hh signalling (Hosono et al., 2003).  Ci exists in an activatory and an inhbitory forms.  Th node Ci here represents the activatory form. Hh signalling prmotes promotes the development of VM and FB via Ci (Azpiazu et al., 1996 ; Reichmann et al.,1998).
- Hh: levels 0-1
- Wg: levels 0-1
- en: levels 0-1
- Hh exterior input: symbol Hh_1; levels 0-1. Hedgehog (Hh) is a segment polarity gene (Nusslein- Volhard and Wieschaus, 1980; Lee et al., 1992) encoding a 47-kD protein that undergoes an intramolecular cleavage to yield a mature, N-terminal signaling polypeptide. Binding of Hh to Patched (Ptc) initiates pathway response (Michelson et al., 2003).
- Frizzled: symbol Fz; levels 0-1
- En_1: levels 0-1
- Wg_ex: levels 0-1; fixed
- ind: levels 0-1
- gsb: levels 0-1

Logical rules
- Patched: otherwise 0
   inputs: Hh (Hh_ex) (inhibits), En_1 (inhibits)
   PMID 12192414
- Smo: level 2 if active inputs are exactly {}; otherwise 0
   inputs: Patched (inhibits)
- Pka: level 1 if active inputs are exactly {}; otherwise 0
   inputs: Smo (inhibits)
- Ci (Ci_act): otherwise 0
   inputs: Smo (activates)
   PMID 8985186, PMID 9435291
- Ci (Ci_rep): level 1 if active inputs are exactly {Pka}; otherwise 0
   inputs: Pka (activates)
   PMID 8985186, PMID 9435291
- Hh: otherwise 0
   inputs: Ci (Ci_rep) (inhibits)
- Wg: otherwise 0
   inputs: Ci (Ci_act) (activates), gsb (activates)
- en: otherwise 0
   inputs: Ci (Ci_act) (activates)
- Hh exterior input: level 1 if active inputs are exactly {En_1}; otherwise 0
   inputs: En_1 (activates)
   PMID 6776413, PMID 1394430, PMID 12881613
- Frizzled: level 1 if active inputs are exactly {Wg_ex}; otherwise 0
   inputs: Wg_ex (activates)
   PMID 7781903, PMID 8582292
- En_1: otherwise 0
   inputs: Frizzled (activates)
- ind: otherwise 0
   inputs: En_1 (activates)
- gsb: otherwise 0
   inputs: Patched (inhibits)

This is Hh-Wg-1st-draft (GINsim logical model, repository ozlembahar/devo-logic).